Regulon: KSS1 regulon
Species: Saccharomyces cerevisiae S288c
Database: YEASTRACT+
Systematic name: YGR040W
Product: mitogen-activated serine/threonine-protein kinase KSS1
Targets: 172 genes: 0 with DNA binding evidence, 172 with expression evidence, 0 with both
Sign: positive means that the factor raises the gene's expression

Microarray analysis - WT vs TF Deletion (indirect evidence; Reimand 2010, PMID 20385592). Strain BY4741; S288C; R1158. Condition: Standard YPD conditions Dataset ewxtracted from The Longhorn Array Database (LAD). Transcription factor gene deletion. Genes negatively regulated (98):
PHO5, ATG22, CIT2, HSP30, ATG15, BSC1, PST1, OMS1, PHO8, ICP55, YFL051C, IGD1, ZRT1, RIM8, AGA2, STF2, CAF130, TPO2, YGR139W, ECL1, YGR151C, RTA1, RIE1, RAD2, PHO12,
CSS1, ESL1, NRE1, VTH2, YJL017W, ISY1, SFK1, KTR2, YPS1, YPS3, ASP3-2, YLR159W, YLR161W, YLR278C, YLR297W, MID2, YLR374C, SKI2, PUN1, YLR415C, YLR428C, NDI1, HMG1, TRM9, GIS4,
MSS1, RCH1, ISF1, YMR084W, YMR103C, YPK2, GAT2, NDE1, SWP1, YMR181C, CHS1, THO2, YNL057W, YNL033W, ARE2, AGA1, YNR066C, DSE4, HPF1, SDD3, ATG34, PLB3, COQ10, IZH2, YOR019W,
PEP12, MCP1, GPN2, HRK1, TPO4, FRE5, YOR385W, MF(ALPHA)1, DAP1, YPL088W, YDC1, ISM1, CIP1, MCM4, MLC2, FRT2, UIP3, GPI18, UGA2, YRO2, ECM8, NET1, LOH1

Microarray analysis - WT vs TF Deletion (indirect evidence; Reimand 2010, PMID 20385592). Strain BY4741; S288C; R1158. Condition: Standard YPD conditions Dataset ewxtracted from The Longhorn Array Database (LAD). Transcription factor gene deletion. Genes positively regulated (74):
CBP6, CKS1, TBS1, YCR018C-A, BRE4, AIT1, YDL094C, DAS2, RPS11A, LYS14, YDR034C-A, AIM7, SLU7, YDR340W, MOR1, IRC4, VHR2, PTC2, YCK3, YER138W-A, SNO3, RPS26A, KSS1, LST7, YGR122C-A,
DYS1, TRM5, SFB3, YHR145C, YIL060W, DSN1, BUD19, PIR5, MRX12, VMA5, TTI1, NFG1, MLO50, HAP1, YLR269C, YLR334C, GAS2, DAT1, YMR046W-A, YMR119W-A, SAS2, FDO1, YMR158C-A, DDR48, YMR173W-A,
DML1, STB1, YNL303W, TOS6, DMA2, YOL106W, NDJ1, YOL013W-A, CUP9, SVS1, SWI1, CHL1, YPR002C-A, KRE6, BET2, ERP2, YBL107W-A, CPP1, YAR009C, YDR365W-B, YLR035C-A, YPL257W-B, YBR012W-B, YGR161W-B
